MNXR206047: reaction in the MetaNetX namespace

Reaction: monoacylglycerol 2 (MNXM1564023) [side 1] = monoacylglycerol 2 (MNXM1564023) [side 2]
Mass and charge balanced. Transport between compartments.
Compounds:
- monoacylglycerol 2 (MNXM1564023; vmhM:mag_hs), C4H7O4*, charge 0, SMILES [*]C(=O)OC(CO)CO

The same reaction in each source database:
- VMH MAGt: monoacylglycerol 2 [extracellular] => monoacylglycerol 2 [cytosol]
